Irinotecan + 2 [Reduced NADPH---hemoprotein reductase] + 2 Oxygen <=> NPC + Glutaral + 2 [Oxidized NADPH---hemoprotein reductase] + 2 H2O
KEGG reaction R08257

Equation:
Irinotecan + 2 [Reduced NADPH---hemoprotein reductase] + 2 Oxygen <=> NPC + Glutaral + 2 [Oxidized NADPH---hemoprotein reductase] + 2 H2O

Compounds:
* H2O (C00001, H2O)
* Oxygen (C00007, O2)
* [Reduced NADPH---hemoprotein reductase] (C03024)
* [Oxidized NADPH---hemoprotein reductase] (C03161)
* Glutaral (C12518, C5H8O2)
* NPC (C16543, C28H30N4O6)
* Irinotecan (C16641, C33H38N4O6)

Substrate-product pairs:
* NPC / Irinotecan (RC02267)
* Glutaral / Irinotecan (RC02298)

Pathways:
* Drug metabolism - other enzymes (map00983)

Enzymes:
* (EC 1.14.14.-)

Orthologs:
* cytochrome P450 family 3 subfamily A4 (CYP3A4, K17689): human CYP3A4

Comment:
* CYP3A4
